mir-143
Type: microRNA
Organism: Homo sapiens
Identifier: URS0000008A99_9606

Targets:
- mir-143 (microRNA) down-regulates the quantity of IGFBP5 by post transcriptional regulation. PMID 29506532